EC 1.17.99.2: ethylbenzene hydroxylase (BRENDA) (part 1 of 2)
Reaction: ethylbenzene + H2O + acceptor = (S)-1-phenylethanol + reduced acceptor
Class: Oxidoreductases > Acting on CH or CH2 groups > With unknown physiological acceptors
Synonyms: ethylbenzene dehydrogenase, EBDH
KEGG pathways: Microbial metabolism in diverse environments
MetaCyc pathways: ethylbenzene degradation (anaerobic)

Protein in Aromatoleum aromaticum: studied in [Szaleniec 2010, Knack 2013, Szaleniec 2012, Muhr 2015, Dorer 2014, Tataruch 2014, Szaleniec 2014, Heider 2016, Jimenez-Halla 2018, Kalimuthu 2015]
Reaction and mechanism in Aromatoleum aromaticum: ethylbenzene + H2O + acceptor = (S)-1-phenylethanol + reduced acceptor (ethylbenzene oxidation mechanism involving active site residue His192, and two one-electron transfers and a radical-type intermediate have lower energy barriers than the corresponding two-electron transfer mechanisms, modeling, overview) [Szaleniec 2010]
Natural substrates and products in Aromatoleum aromaticum: ethylbenzene + H2O + acceptor -> (S)-1-phenylethanol + reduced acceptor [Szaleniec 2010, Muhr 2015, Dorer 2014, Tataruch 2014, Szaleniec 2014, Jimenez-Halla 2018]; EBDH is a bacterial molybdopterin enzyme capable of stereospecific anaerobic hydroxylation of alkylaromatic compounds to secondary alcohols [Szaleniec 2010]
Substrates and products in Aromatoleum aromaticum: 4-ethylphenol + H2O + acceptor -> 4-(1-hydroxyethyl)phenol + acceptor (substrate shows 2.5fold increased activities of hydroxylation, relative specific activity: 251%) [Szaleniec 2012]; 4-ethylpyridine + H2O + acceptor -> ? (substrate shows 50fold decreased activities of hydroxylation, relative specific activity: 2%) [Szaleniec 2012]; allylbenzene + H2O + acceptor -> ? (allylbenzene is hydroxylated 2.8fold faster than ethylbenzene. The introduced CH=CH2 group of the allyl chain may exert both steric and electronic effects on the energetic profile of the reaction. Relative specific activity: 281%) [Szaleniec 2012]; ethylbenzene + H2O + acceptor -> (S)-1-phenylethanol + reduced acceptor (relative specific activity: 100%) [Szaleniec 2012]; ethylbenzene + H2O + ferricenium -> (S)-1-phenylethanol + ferrocene [Muhr 2015, Szaleniec 2014, Heider 2016]; ethylbenzene + H2O + phenazine methosulfate -> (S)-1-phenylethanol + reduced phenazine methosulfate [Muhr 2015]; 2-ethylthiophene + ferricyanide -> (S)-1-(2-thienyl)-ethanol + ferrocyanide [Tataruch 2014]; 3-phenyl-1-propene + H2O + ferricyanide -> ? + ferrocyanide [Tataruch 2014]; 3-phenyl-1-propene + H2O + ferrocenium -> ? + ferrocene [Tataruch 2014]; 3-phenyl-1-propyne + H2O + ferricyanide -> ? + ferrocyanide [Tataruch 2014]; 3-phenyl-1-propyne + H2O + ferrocenium -> ? + ferrocene [Tataruch 2014]; ethylbenzene + H2O + ferricyanide -> (S)-1-phenylethanol + ferrocyanide [Tataruch 2014]; ethylbenzene + H2O + ferrocenium -> (S)-1-phenylethanol + ferrocene [Tataruch 2014]; (1S)-1-(4-ethylphenyl)ethanol + H2O + ferricenium -> (1S,1'S)-1,1'-(benzene-1,4-diyl)diethanol + ferrocene [Szaleniec 2014]; 1,2,3,4-tetrahydronaphthalene + H2O + ferricenium -> (S)-1,2,3,4-tetrahydronaphthalen-1-ol + ferrocene [Szaleniec 2014]; 1,2-diethylbenzene + H2O + ferricenium -> (S)-1-(2-ethylphenyl)ethanol + ferrocene [Szaleniec 2014]; 1,4-diethylbenzene + H2O + ferricenium -> (S)-1-(4-ethylphenyl)ethanol + ferrocene [Szaleniec 2014]; 1-ethyl-2-methylbenzene + H2O + ferricenium -> (S)-1-(2-methylphenyl)ethanol + ferrocene [Szaleniec 2014]; 1-ethyl-3-methylbenzene + H2O + ferricenium -> (S)-1-(3-methylphenyl)ethanol + ferrocene [Szaleniec 2014]; 1-ethyl-4-fluorobenzene + H2O + ferricenium -> (S)-1-(4-fluorophenyl)ethanol + ferrocene [Szaleniec 2014]; 1-ethyl-4-methoxybenzene + H2O + ferricenium -> (S)-1-(4-methoxyphenyl)ethanol + ferrocene [Szaleniec 2014]; 1-ethyl-4-methylbenzene + H2O + ferricenium -> (S)-1-(4-methylphenyl)ethanol + ferrocene [Szaleniec 2014]
Substrates and products in Aromatoleum aromaticum: 1H-indene + H2O + ferricenium -> (S)-1H-inden-1-ol + ferrocene [Szaleniec 2014]; 2,3-dihydro-1H-indene + H2O + ferricenium -> (S)-2,3-dihydro-1H-inden-1-ol + ferrocene [Szaleniec 2014]; 2-ethyl-1H-pyrrole + H2O + ferricenium -> (S)-1-(1H-pyrrol-2-yl)ethanol + ferrocene [Szaleniec 2014]; 2-ethylfuran + H2O + ferricenium -> (S)-1-(furan-2-yl)ethanol + ferrocene [Szaleniec 2014]; 2-ethylnaphthalene + H2O + ferricenium -> (S)-1-(naphthalen-2-yl)ethanol + ferrocene [Szaleniec 2014]; 2-ethylthiophene + H2O + ferricenium -> (S)-1-(thiophen-2-yl)ethanol + ferrocene [Szaleniec 2014]; 3-phenylprop-1-ene + H2O + ferricenium -> (S)-1-phenylprop-2-en-1-ol + ferrocene [Szaleniec 2014]; 3-phenylprop-1-yne + H2O + ferricenium -> (S)-1-phenylprop-2-yn-1-ol + ferrocene [Szaleniec 2014]; 4-ethyl-1,1'-biphenyl + H2O + ferricenium -> (S)-1-([1,1'-biphenyl]-4-yl)ethanol + (R)-1-([1,1'-biphenyl]-4-yl)ethanol + ferrocene [Szaleniec 2014]; 5-methoxy-2,3-dihydro-1H-indene + H2O + ferricenium -> (S)-5-methoxy-2,3-dihydro-1H-inden-1-ol + (S)-6-methoxy-2,3-dihydro-1H-inden-1-ol + ferrocene [Szaleniec 2014]; propylbenzene + H2O + ferricenium -> (S)-1-phenylpropan-1-ol + ferrocene [Szaleniec 2014]; rac-1-(4-ethylphenyl)ethanol + H2O + ferricenium -> (1S)-1,1'-(benzene-1,4-diyl)diethanol + ferrocene [Szaleniec 2014]; 4-ethylphenol + ferricenium -> ? [Heider 2016]; allylbenzene + ferricenium -> ? [Heider 2016]; propylbenzene + H2O + ferricenium -> (S)-1-phenylpropanol + ferrocene [Heider 2016]; 1,4-diethylbenzene + H2O + ferricenium -> 1-(4-ethylphenyl)ethanol + 1,1'-(1,4-phenylene)diethanol + ferrocene (35% activity compared to ethylbenzene) [Kalimuthu 2015]; 2-ethylaniline + H2O + ferricenium -> ? + ferrocene (92% activity compared to ethylbenzene) [Kalimuthu 2015]; 2-ethylfuran + H2O + ferricenium -> 1-(2-furyl)ethanol + ferrocene (130% activity compared to ethylbenzene) [Kalimuthu 2015]; 2-ethylnaphthalene + H2O + ferricenium -> ? + ferrocene (9.3% activity compared to ethylbenzene) [Kalimuthu 2015]; 2-ethylphenol + H2O + ferricenium -> 2-(1-hydroxyethyl)phenol + ferrocene (55% activity compared to ethylbenzene) [Kalimuthu 2015]; 2-ethylpyrrole + H2O + ferricenium -> ? + ferrocene (228% activity compared to ethylbenzene) [Kalimuthu 2015]; 2-ethylthiophene + H2O + ferricenium -> 1-thien-2-ylethanol + ferrocene (236% activity compared to ethylbenzene) [Kalimuthu 2015]; 2-ethyltoluene + H2O + ferricenium -> ? + ferrocene (3.8% activity compared to ethylbenzene) [Kalimuthu 2015]
Substrates and products in Aromatoleum aromaticum: 3-ethylphenol + H2O + ferricenium -> 3-(1-hydroxyethyl)phenol + ferrocene (19% activity compared to ethylbenzene) [Kalimuthu 2015]; 3-ethylpyridine + H2O + ferricenium -> ? + ferrocene (16% activity compared to ethylbenzene) [Kalimuthu 2015]; 3-ethyltoluene + H2O + ferricenium -> ? + ferrocene (10% activity compared to ethylbenzene) [Kalimuthu 2015]; 4-ethylaniline + H2O + ferricenium -> ? + ferrocene (130% activity compared to ethylbenzene) [Kalimuthu 2015]; 4-ethylanisole + H2O + ferricenium -> 1-(4-methoxyphenyl)ethanol + ferrocene (22% activity compared to ethylbenzene) [Kalimuthu 2015]; 4-ethylbiphenyl + ferricenium + H2O -> 1-(1,1'-biphenyl-4-yl)ethanol + ferrocene [Kalimuthu 2015]; 4-ethylbiphenyl + H2O + ferricenium -> ? + ferrocene (30% activity compared to ethylbenzene) [Kalimuthu 2015]; 4-ethylphenol + H2O + ferricenium -> 4-(1-hydroxyethyl)phenol + ferrocene (251% activity compared to ethylbenzene) [Kalimuthu 2015]; 4-ethyltoluene + H2O + ferricenium -> 1-(4-methylphenyl)ethanol + ferrocene (28% activity compared to ethylbenzene) [Kalimuthu 2015]; 4-fluoroethylbenzene + H2O + ferricenium -> ? + ferrocene (15% activity compared to ethylbenzene) [Kalimuthu 2015]; 4-propylphenol + H2O + ferricenium -> 4-(1-hydroxypropyl)phenol + ferrocene (175% activity compared to ethylbenzene) [Kalimuthu 2015]; ethylbenzene + H2O + ferricenium -> (S)-1-phenylethanol + ferrocene (100% activity) [Kalimuthu 2015]; no activity with ethylidenecyclohexane, n-propylbenzene and 2-ethylpyrazine [Kalimuthu 2015]; n-propylbenzene + H2O + ferricenium -> 1-phenylpropanol + ferrocene (14% activity compared to ethylbenzene) [Kalimuthu 2015]
Cofactors in Aromatoleum aromaticum: molybdenum cofactor [Szaleniec 2010]; bis(molybdopterin guanine dinucleotide)molybdenum [Tataruch 2014, Szaleniec 2014, Heider 2016, Jimenez-Halla 2018, Kalimuthu 2015]; heme [Tataruch 2014, Kalimuthu 2015]; iron-sulfur centre [Tataruch 2014, Kalimuthu 2015]; heme b [Heider 2016]; iron-sulfur centre (five iron-sulfur clusters) [Heider 2016]
Metals and ions in Aromatoleum aromaticum: Molybdenum (molybdopterin enzyme) [Szaleniec 2010]; Molybdenum [Szaleniec 2014, Jimenez-Halla 2018, Kalimuthu 2015]
Inhibitors (-) in Aromatoleum aromaticum: B-ethyl-1,2-azaborine [Knack 2013]; N-ethyl-1,2-azaborine [Knack 2013]; (S)-1-phenylethanol [Heider 2016]; 4-ethylpyridine [Heider 2016]; anisole [Heider 2016]; B-ethyl-1,2-azaborine (potent competitive inhibitor) [Heider 2016]; Indene [Heider 2016]; N-ethyl-1,2-azaborine (potent competitive inhibitor) [Heider 2016]; Styrene [Heider 2016]; Toluene [Heider 2016]
IC50 in Aromatoleum aromaticum: 0.0028 mM for N-ethyl-1,2-azaborine (pH and temperature not specified in the publication) [Knack 2013]; 0.1 mM for B-ethyl-1,2-azaborine (pH and temperature not specified in the publication) [Knack 2013]
KM in Aromatoleum aromaticum: 0.00045 mM for ethylbenzene (pH 7.5, 30°C) [Szaleniec 2012]; 0.003 mM for allylbenzene (pH 7.5, 30°C) [Szaleniec 2012]; 0.004 mM for 4-Ethylphenol (pH 7.5, 30°C) [Szaleniec 2012]; 0.0098 mM for ferrocenium (with ethylbenzene as cosubstrate, at pH 7.5 and 25°C) [Tataruch 2014]; 0.018 mM for ferrocenium (with 3-phenyl-1-propene as cosubstrate, at pH 7.5 and 25°C) [Tataruch 2014]; 0.028 mM for ferricyanide (with ethylbenzene as cosubstrate, at pH 7.5 and 25°C) [Tataruch 2014]; 0.035 mM for ferrocenium (with 3-phenyl-1-propyne as cosubstrate, at pH 7.5 and 25°C) [Tataruch 2014]; 0.362 mM for ferricyanide (with 3-phenyl-1-propene as cosubstrate, at pH 7.5 and 25°C) [Tataruch 2014]; 0.77 mM for ferricyanide (with 3-phenyl-1-propyne as cosubstrate, at pH 7.5 and 25°C) [Tataruch 2014]; 0.00045 mM for ethylbenzene (at pH 7.5 and 30°C) [Kalimuthu 2015]; 0.00186 mM for 3-ethylpyridine (at pH 7.5 and 30°C) [Kalimuthu 2015]; 0.00232 mM for 2-ethylpyrrole (at pH 7.5 and 30°C) [Kalimuthu 2015]; 0.00518 mM for 2-Ethylphenol (at pH 7.5 and 30°C) [Kalimuthu 2015]; 0.00927 mM for 3-Ethylphenol (at pH 7.5 and 30°C) [Kalimuthu 2015]; 0.0243 mM for 2-ethylaniline (at pH 7.5 and 30°C) [Kalimuthu 2015]; 0.02469 mM for 2-ethylfuran (at pH 7.5 and 30°C) [Kalimuthu 2015]; 0.04047 mM for 4-Ethylphenol (at pH 7.5 and 30°C) [Kalimuthu 2015]; 0.06646 mM for 2-ethylthiophene (at pH 7.5 and 30°C) [Kalimuthu 2015]
kcat in Aromatoleum aromaticum: 0.17 s-1 for ethylbenzene (with ferricyanide as cosubstrate, at pH 7.5 and 25°C) [Tataruch 2014]; 0.27 s-1 for ethylbenzene (with ferrocenium as cosubstrate, at pH 7.5 and 25°C) [Tataruch 2014]; 0.29 s-1 for 3-phenyl-1-propyne (with ferrocenium as cosubstrate, at pH 7.5 and 25°C) [Tataruch 2014]; 0.33 s-1 for 3-phenyl-1-propyne (with ferricyanide as cosubstrate, at pH 7.5 and 25°C) [Tataruch 2014]; 0.46 s-1 for 3-phenyl-1-propene (with ferrocenium as cosubstrate, at pH 7.5 and 25°C) [Tataruch 2014]; 0.64 s-1 for 3-phenyl-1-propene (with ferricyanide as cosubstrate, at pH 7.5 and 25°C) [Tataruch 2014]
kcat/KM in Aromatoleum aromaticum: 9.44 mM-1 s-1 for 2-ethylthiophene (at pH 7.5 and 30°C) [Kalimuthu 2015]; 10.05 mM-1 s-1 for 2-ethylaniline (at pH 7.5 and 30°C) [Kalimuthu 2015]; 14.03 mM-1 s-1 for 2-ethylfuran (at pH 7.5 and 30°C) [Kalimuthu 2015]; 16.53 mM-1 s-1 for 4-Ethylphenol (at pH 7.5 and 30°C) [Kalimuthu 2015]; 23.53 mM-1 s-1 for 3-ethylpyridine (at pH 7.5 and 30°C) [Kalimuthu 2015]; 24.62 mM-1 s-1 for 3-Ethylphenol (at pH 7.5 and 30°C) [Kalimuthu 2015]; 32.36 mM-1 s-1 for 2-Ethylphenol (at pH 7.5 and 30°C) [Kalimuthu 2015]; 261.62 mM-1 s-1 for 2-ethylpyrrole (at pH 7.5 and 30°C) [Kalimuthu 2015]; 586.37 mM-1 s-1 for ethylbenzene (at pH 7.5 and 30°C) [Kalimuthu 2015]
Function in Aromatoleum aromaticum: physiological function (EBDH is a bacterial molybdopterin enzyme capable of stereospecific anaerobic hydroxylation of alkylaromatic compounds to secondary alcohols. It is a key biocatalyst in the metabolism of ethylbenzene-degrading bacteria such as Aromatoleum aromaticum, which converts ethylbenzene to (S)-1-phenylethanol) [Szaleniec 2010]
Localisation in Aromatoleum aromaticum: periplasm [Tataruch 2014, Heider 2016]
Source tissue in Aromatoleum aromaticum: culture condition:ethylbenzene-grown cell [Muhr 2015]
Subunits in Aromatoleum aromaticum: heterotrimer (x * 96000 + x * 43000 + x * ?, SDS-PAGE) [Muhr 2015]; heterotrimer (1 * 96000 + 1 * 43000 + 1 * 23000, SDS-PAGE) [Szaleniec 2014]; heterotrimer (1 * 96000 + 1 * 43000 + 1 * 23000, calculated from amino acid sequence) [Heider 2016]
Molecular weight in Aromatoleum aromaticum: 150000 Da (gel filtration) [Heider 2016]; 155000 Da (gel filtration) [Kalimuthu 2015]
pH optimum in Aromatoleum aromaticum: 7.5 (assay at) [Szaleniec 2012]; 7.5 [Szaleniec 2014, Heider 2016]
pH range in Aromatoleum aromaticum: 4.5-9 [Szaleniec 2010]
Temperature optimum in Aromatoleum aromaticum: 30 °C (assay at) [Szaleniec 2012]; 30 °C [Szaleniec 2014]
Storage in Aromatoleum aromaticum: 4°C, completely purified enzyme, 24 days, 78% loss of activity [Tataruch 2014]; 4°C, partially purified enzyme, 6 days, almost no loss of activity [Tataruch 2014]
Purification in Aromatoleum aromaticum: DEAE-Sepharose column chromatography [Tataruch 2014]
Names used in Aromatoleum aromaticum: EBDH [Szaleniec 2010, Knack 2013, Szaleniec 2012, Muhr 2015, Tataruch 2014, Szaleniec 2014, Heider 2016, Jimenez-Halla 2018, Kalimuthu 2015]; ethylbenzene dehydrogenase [Szaleniec 2010, Knack 2013, Szaleniec 2012]

Protein in Azoarcus sp.: EbN1 [Kniemeyer 2001]; EB1 [Johnson 2001]; studied in [Szaleniec 2006]; i.e. Aromatoleum aromaticum [Szaleniec 2007, Szaleniec 2008]
Reaction and mechanism in Azoarcus sp.: ethylbenzene + H2O + acceptor = (S)-1-phenylethanol + reduced acceptor (kinetics and mechanism of oxygen-independent hydrocarbon hydroxylation, quantum chemical modelling and quantitative structure-activity relationship modelling) [Szaleniec 2008]
Natural substrates and products in Azoarcus sp.: ethylbenzene + H2O + acceptor => (S)-1-phenylethanol + reduced acceptor (anaerobic degradation of ethylbenzene in bacteria) [Kniemeyer 2001]; ethylbenzene + H2O + acceptor -> (S)-1-phenylethanol + reduced acceptor (anaerobic degradation of ethylbenzene in bacteria) [Johnson 2001]; ethylbenzene + H2O + acceptor -> (S)-1-phenylethanol + reduced acceptor [Szaleniec 2007]
Substrates and products in Azoarcus sp.: ethylbenzene + H2O + [Fe(III) (C5H5)2]+ => (S)-1-phenylethanol + [Fe(II) (C5H5)2] [Kniemeyer 2001]; n-propylbenzene + H2O + [Fe(III) (C5H5)2]+ -> (S)-1-phenylpropanol + [Fe(II) (C5H5)2] [Kniemeyer 2001]; 3-methyl-2-pentene + molybdopterin -> ? [Johnson 2001]; 4-fluoro-ethylbenzene + molybdopterin -> ? [Johnson 2001]; ethylbenzene + H2O + molybdopterin -> (S)-1-phenylethanol + molybdopterin (reduced form) [Johnson 2001]; ethylidenecyclohexane + molybdopterin -> ? [Johnson 2001]; 1,4-diethylbenzene + H2O + acceptor -> ? + reduced acceptor (35% of the activity with ethylbenzene) [Szaleniec 2006]; 1-ethyl-2-methylbenzene + H2O + acceptor -> ? + reduced acceptor (3.8% of the activity with ethylbenzene) [Szaleniec 2006]; 1-ethyl-3-fluorobenzene + H2O + acceptor -> ? + reduced acceptor (15% of the activity with ethylbenzene) [Szaleniec 2006]; 1-ethyl-3-methylbenzene + H2O + acceptor -> ? + reduced acceptor (10% of the activity with ethylbenzene) [Szaleniec 2006]; 1-ethyl-4-methylbenzene + H2O + acceptor -> ? + reduced acceptor (28% of the activity with ethylbenzene) [Szaleniec 2006]; 2-ethyl-1H-pyrrole + H2O + acceptor -> ? + reduced acceptor (234.5% of the activity with ethylbenzene) [Szaleniec 2006]; 2-ethyl-aniline + H2O + acceptor -> ? + reduced acceptor (94.5% of the activity with ethylbenzene) [Szaleniec 2006]; 2-ethylfuran + H2O + acceptor -> ? + reduced acceptor (133.9% of the activity with ethylbenzene) [Szaleniec 2006]; 2-ethylnaphthalene + H2O + acceptor -> ? + reduced acceptor (9.3% of the activity with ethylbenzene) [Szaleniec 2006]; 2-ethylphenol + H2O + acceptor -> ? + reduced acceptor (56.7% of the activity with ethylbenzene) [Szaleniec 2006]; 2-ethylthiophene + H2O + acceptor -> ? + reduced acceptor (242.9% of the activity with ethylbenzene) [Szaleniec 2006]; 3-ethylphenol + H2O + acceptor -> ? + reduced acceptor (24.3% of the activity with ethylbenzene) [Szaleniec 2006]; 3-ethylpyridine + H2O + acceptor -> ? + reduced acceptor (16.9% of the activity with ethylbenzene) [Szaleniec 2006]; 4-ethylphenol + H2O + acceptor -> ? + reduced acceptor (259% of the activity with ethylbenzene) [Szaleniec 2006]; ethylbenzene + H2O + acceptor -> (S)-1-phenylethanol + reduced acceptor [Szaleniec 2006]; propylbenzene + H2O + acceptor -> ? + reduced acceptor (15% of the activity with ethylbenzene) [Szaleniec 2006]; substrate specificity, product identification by GC- and LC-MS, overview [Szaleniec 2007]; 1,4-diethylbenzene + H2O + ferricenium -> 1-(4-ethylphenyl)ethanol + 1,1'-(1,4-phenylene)diethanol + ferrocenium [Szaleniec 2007]
Substrates and products in Azoarcus sp.: 4-ethylbiphenyl + H2O + ferricenium -> 1-(1,1'-biphenyl-4-yl)ethanol + reduced ferrocenium [Szaleniec 2007]; 2-ethylaniline + H2O + ferricenium -> ? [Szaleniec 2007]; 2-ethylfuran + H2O + ferricenium -> 1-(2-furyl)ethanol + ferrocenium [Szaleniec 2007]; 2-ethylfuran + H2O + ferricenium -> ? [Szaleniec 2007]; 2-ethylphenol + H2O + ferricenium -> 2-(1-hydroxyethyl)phenol + ferrocenium [Szaleniec 2007]; 2-ethylpyrrole + H2O + ferricenium -> ? [Szaleniec 2007]; 2-ethylthiophene + H2O + ferricenium -> 1-thien-2-ylethanol + ferrocenium [Szaleniec 2007]; 2-ethylthiophene + H2O + ferricenium -> ? [Szaleniec 2007]; 3-ethylphenol + H2O + ferricenium -> 3-(1-hydroxyethyl)phenol + ferrocenium [Szaleniec 2007]; 3-ethylpyridine + H2O + ferricenium -> ? [Szaleniec 2007]; 4-ethylanisole + H2O + ferricenium -> 1-(4-methoxyphenyl)ethanol + ferrocenium [Szaleniec 2007]; 4-ethylphenol + H2O + ferricenium -> 4-(1-hydroxyethyl)phenol + ferrocenium (best substrate) [Szaleniec 2007]; 4-ethyltoluene + H2O + ferricenium -> 1-(4-methylphenyl)ethanol + ferrocenium [Szaleniec 2007]; 4-propylphenol + H2O + ferricenium -> 4-(1-hydroxypropyl)phenol + ferrocenium [Szaleniec 2007]; ethylbenzene + H2O + ferricenium -> (S)-1-phenylethanol + ferrocenium (EBDH catalyzes the oxygen-independent, stereospecific hydroxylation of ethylbenzene to (S)-1-phenylethanol, the direct anaerobic oxidation of a nonactivated hydrocarbon) [Szaleniec 2007]; ethylidenecyclohexane + H2O + ferricenium -> ? [Szaleniec 2007]; propylbenzene + H2O + ferricenium -> (S)-1-phenylpropanol + ferrocenium [Szaleniec 2007]; 1,4-diethylbenzene + H2O + acceptor -> 1-(4-ethylphenyl)ethanol + 1,1'-(1,4-phenylene)diethanol + acceptor [Szaleniec 2008]; 2-ethylaniline + H2O + acceptor -> ? [Szaleniec 2008]; 2-ethylfuran + H2O + acceptor -> ? [Szaleniec 2008]; 2-ethylnaphthalene + H2O + acceptor -> ? [Szaleniec 2008]; 2-ethylphenol + H2O + acceptor -> 2-(1-hydroxyethyl)phenol + reduced acceptor [Szaleniec 2008]; 2-ethylpyrrole + H2O + acceptor -> ? [Szaleniec 2008]; 2-ethylthiophene + H2O + acceptor -> ? [Szaleniec 2008]; 2-ethyltoluene + H2O + acceptor -> 1-(2-methylphenyl)ethanol + reduced acceptor [Szaleniec 2008]; 3-ethylanisole + H2O + acceptor -> 1-(3-methoxyphenyl)ethanol + acceptor [Szaleniec 2008]; 3-ethylphenol + H2O + acceptor -> 3-(1-hydroxyethyl)phenol + acceptor [Szaleniec 2008]; 3-ethylpyridine + H2O + acceptor -> ? [Szaleniec 2008]; 3-ethyltoluene + H2O + acceptor -> 1-(3-methylphenyl)ethanol + acceptor [Szaleniec 2008]
Substrates and products in Azoarcus sp.: 4-bromoethylbenzene + H2O + acceptor -> ? [Szaleniec 2008]; 4-chloroethylbenzene + H2O + acceptor -> ? [Szaleniec 2008]; 4-cyanoethylbenzene + H2O + acceptor -> ? [Szaleniec 2008]; 4-ethyl-N,N-dimethylaniline + H2O + acceptor -> ? [Szaleniec 2008]; 4-ethylaniline + H2O + acceptor -> ? [Szaleniec 2008]; 4-ethylanisole + H2O + acceptor -> 1-(4-methoxyphenyl)ethanol + acceptor [Szaleniec 2008]; 4-ethylbiphenyl + H2O + acceptor -> 1-(1,1'-biphenyl-4-yl)ethanol + reduced acceptor [Szaleniec 2008]; 4-ethylphenol + H2O + acceptor -> 4-(1-hydroxyethyl)phenol + acceptor [Szaleniec 2008]; 4-ethylresorcinol + H2O + acceptor -> ? [Szaleniec 2008]; 4-ethyltoluene + H2O + acceptor -> 1-(4-methylphenyl)ethanol + acceptor [Szaleniec 2008]; 4-fluoroethylbenzene + H2O + acceptor -> ? [Szaleniec 2008]; 4-propylphenol + H2O + acceptor -> 4-(1-hydroxypropyl)phenol + acceptor [Szaleniec 2008]; ethylbenzene + H2O + acceptor -> (S)-1-phenylethanol + reduced acceptor (EBDH catalyzes the oxygen-independent, stereospecific hydroxylation of ethylbenzene to (S)-1-phenylethanol) [Szaleniec 2008]; n-propylbenzene + H2O + acceptor -> ? [Szaleniec 2008]
Cofactors in Azoarcus sp.: molybdopterin [Johnson 2001]; heme (a molybdenum/iron-sulfur/heme protein) [Szaleniec 2007]
Metals and ions in Azoarcus sp.: [Fe(III) (C5H5)2]+ [Kniemeyer 2001]; iron sulfur cluster (located in beta-subunit) [Johnson 2001]; Fe2+ (a molybdenum/iron-sulfur/heme protein) [Szaleniec 2007]; Molybdenum (a molybdenum/iron-sulfur/heme protein) [Szaleniec 2007]
Inhibitors (-) in Azoarcus sp.: O2 (does not affect enzyme in cell extracts, inhibitory for purified enzyme) [Kniemeyer 2001]; O2 (the enzyme is quickly inactivated in air in its reduced state) [Szaleniec 2007]
KM in Azoarcus sp.: 0.002 mM for ethylbenzene [Kniemeyer 2001]; kinetics [Szaleniec 2007, Szaleniec 2008]; 0.045 mM for ethylbenzene (pH 7.5, 30°C) [Szaleniec 2007]; 0.0018 mM for 3-ethylpyridine (pH 7.5, 30°C) [Szaleniec 2007]; 0.0023 mM for 2-ethylpyrrole (pH 7.5, 30°C) [Szaleniec 2007]; 0.0052 mM for 2-Ethylphenol (pH 7.5, 30°C) [Szaleniec 2007]; 0.0665 mM for 2-ethylthiophene (pH 7.5, 30°C) [Szaleniec 2007]; 0.0093 mM for 3-Ethylphenol (pH 7.5, 30°C) [Szaleniec 2007]; 0.0283 mM for ferricenium (pH 7.5, 30°C) [Szaleniec 2007]; 0.0405 mM for 4-Ethylphenol (pH 7.5, 30°C) [Szaleniec 2007]; 0.0243 mM for 2-ethylaniline (pH 7.5, 30°C) [Szaleniec 2007]; 0.0247 mM for 2-ethylfuran (pH 7.5, 30°C) [Szaleniec 2007]
kcat in Azoarcus sp.: relative kcat values [Szaleniec 2007]
Specific activity in Azoarcus sp.: 0.0035 µmol/min/mg (activity towards n-propylbenzene of cell extract from cells grown on ethylbenzene) [Kniemeyer 2001]; 0.0224 µmol/min/mg (activity towards ethylbenzene of cell extract from cells grown on ethylbenzene) [Kniemeyer 2001]
Localisation in Azoarcus sp.: periplasm [Kniemeyer 2001]; membrane [Johnson 2001]
Subunits in Azoarcus sp.: trimer (alpha,beta,gamma 1 * 96000 + 1 * 43000 + 1 * 23000, SDS-PAGE) [Kniemeyer 2001]; trimer (alpha,beta,gamma 1 * 100000 + 1 * 35000 + 1 * 25000, SDS-PAGE, 1 * 104226 + 1 * 39643 + 1 * 23061, calculated from DNA-sequence) [Johnson 2001]; trimer [Szaleniec 2007]; quantitative structure-activity relationship modeling [Szaleniec 2007]
Molecular weight in Azoarcus sp.: 23000 Da (alpha,beta,gamma 1 * 96000 + 1 * 43000 + 1 * 23000, SDS-PAGE) [Kniemeyer 2001]; 43000 Da (alpha,beta,gamma 1 * 96000 + 1 * 43000 + 1 * 23000, SDS-PAGE) [Kniemeyer 2001]; 96000 Da (alpha,beta,gamma 1 * 96000 + 1 * 43000 + 1 * 23000, SDS-PAGE) [Kniemeyer 2001]; 155000 Da (gel filtration, native PAGE) [Kniemeyer 2001]; 23061 Da (alpha,beta,gamma 1 * 100000 + 1 * 35000 + 1 * 25000, SDS-PAGE, 1 * 104226 + 1 * 39643 + 1 * 23061, calculated from DNA-sequence) [Johnson 2001]; 25000 Da (alpha,beta,gamma 1 * 100000 + 1 * 35000 + 1 * 25000, SDS-PAGE, 1 * 104226 + 1 * 39643 + 1 * 23061, calculated from DNA-sequence) [Johnson 2001]; 35000 Da (alpha,beta,gamma 1 * 100000 + 1 * 35000 + 1 * 25000, SDS-PAGE, 1 * 104226 + 1 * 39643 + 1 * 23061, calculated from DNA-sequence) [Johnson 2001]; 39643 Da (alpha,beta,gamma 1 * 100000 + 1 * 35000 + 1 * 25000, SDS-PAGE, 1 * 104226 + 1 * 39643 + 1 * 23061, calculated from DNA-sequence) [Johnson 2001]; 70000 Da (gel filtration of purified enzyme) [Johnson 2001]; 100000 Da (alpha,beta,gamma 1 * 100000 + 1 * 35000 + 1 * 25000, SDS-PAGE, 1 * 104226 + 1 * 39643 + 1 * 23061, calculated from DNA-sequence) [Johnson 2001]; 104226 Da (alpha,beta,gamma 1 * 100000 + 1 * 35000 + 1 * 25000, SDS-PAGE, 1 * 104226 + 1 * 39643 + 1 * 23061, calculated from DNA-sequence) [Johnson 2001]; 160000 Da (calculated from DNA-sequence) [Johnson 2001]; 545000 Da (native PAGE) [Johnson 2001]; 155000 Da [Szaleniec 2007]
pH optimum in Azoarcus sp.: 7 [Kniemeyer 2001]; 7.5 (assay at) [Szaleniec 2007]
pH range in Azoarcus sp.: 5.5-9 (about maximum activity at both pH) [Kniemeyer 2001]
Temperature optimum in Azoarcus sp.: 30 °C (assay at) [Szaleniec 2007]
Oxidation stability in Azoarcus sp.: the enzyme is quickly inactivated in air in its reduced state [Szaleniec 2007]
Cloning in Azoarcus sp.: in Escherichia coli DH5alpha [Johnson 2001]
Application in Azoarcus sp.: biotechnology (application of artificial neural networks for prediction of reaction kinetics) [Szaleniec 2006]
Names used in Azoarcus sp.: EBDH [Szaleniec 2006, Szaleniec 2007, Szaleniec 2008]; ethylbenzene dehydrogenase [Szaleniec 2007, Szaleniec 2008]

Protein in Aromatoleum aromaticum EbN1: studied in [Muhr 2015, Dorer 2014, Tataruch 2014, Heider 2016, Kalimuthu 2015]
Natural substrates and products in Aromatoleum aromaticum EbN1: ethylbenzene + H2O + acceptor -> (S)-1-phenylethanol + reduced acceptor [Muhr 2015, Dorer 2014, Tataruch 2014]
Substrates and products in Aromatoleum aromaticum EbN1: ethylbenzene + H2O + ferricenium -> (S)-1-phenylethanol + ferrocene [Muhr 2015, Heider 2016]; ethylbenzene + H2O + phenazine methosulfate -> (S)-1-phenylethanol + reduced phenazine methosulfate [Muhr 2015]; 2-ethylthiophene + ferricyanide -> (S)-1-(2-thienyl)-ethanol + ferrocyanide [Tataruch 2014]; 3-phenyl-1-propene + H2O + ferricyanide -> ? + ferrocyanide [Tataruch 2014]; 3-phenyl-1-propene + H2O + ferrocenium -> ? + ferrocene [Tataruch 2014]; 3-phenyl-1-propyne + H2O + ferricyanide -> ? + ferrocyanide [Tataruch 2014]; 4-ethylphenol + ferricenium -> ? [Heider 2016]; allylbenzene + ferricenium -> ? [Heider 2016]; propylbenzene + H2O + ferricenium -> (S)-1-phenylpropanol + ferrocene [Heider 2016]; 1,4-diethylbenzene + H2O + ferricenium -> 1-(4-ethylphenyl)ethanol + 1,1'-(1,4-phenylene)diethanol + ferrocene (35% activity compared to ethylbenzene) [Kalimuthu 2015]; 2-ethylaniline + H2O + ferricenium -> ? + ferrocene (92% activity compared to ethylbenzene) [Kalimuthu 2015]; 2-ethylfuran + H2O + ferricenium -> 1-(2-furyl)ethanol + ferrocene (130% activity compared to ethylbenzene) [Kalimuthu 2015]; 4-ethylbiphenyl + ferricenium + H2O -> 1-(1,1'-biphenyl-4-yl)ethanol + ferrocene [Kalimuthu 2015]; no activity with ethylidenecyclohexane, n-propylbenzene and 2-ethylpyrazine [Kalimuthu 2015]

Protein in Azoarcus sp. EbN1: EbN1 [Kniemeyer 2001]; i.e. Aromatoleum aromaticum [Szaleniec 2007, Szaleniec 2008]
Natural substrates and products in Azoarcus sp. EbN1: ethylbenzene + H2O + acceptor => (S)-1-phenylethanol + reduced acceptor (anaerobic degradation of ethylbenzene in bacteria) [Kniemeyer 2001]; ethylbenzene + H2O + acceptor -> (S)-1-phenylethanol + reduced acceptor [Szaleniec 2007]
Substrates and products in Azoarcus sp. EbN1: ethylbenzene + H2O + [Fe(III) (C5H5)2]+ => (S)-1-phenylethanol + [Fe(II) (C5H5)2] [Kniemeyer 2001]; n-propylbenzene + H2O + [Fe(III) (C5H5)2]+ -> (S)-1-phenylpropanol + [Fe(II) (C5H5)2] [Kniemeyer 2001]; substrate specificity, product identification by GC- and LC-MS, overview [Szaleniec 2007]; 1,4-diethylbenzene + H2O + ferricenium -> 1-(4-ethylphenyl)ethanol + 1,1'-(1,4-phenylene)diethanol + ferrocenium [Szaleniec 2007]; 4-ethylbiphenyl + H2O + ferricenium -> 1-(1,1'-biphenyl-4-yl)ethanol + reduced ferrocenium [Szaleniec 2007]; 2-ethylaniline + H2O + ferricenium -> ? [Szaleniec 2007]; 1,4-diethylbenzene + H2O + acceptor -> 1-(4-ethylphenyl)ethanol + 1,1'-(1,4-phenylene)diethanol + acceptor [Szaleniec 2008]; 2-ethylaniline + H2O + acceptor -> ? [Szaleniec 2008]; 2-ethylfuran + H2O + acceptor -> ? [Szaleniec 2008]; 4-ethylbiphenyl + H2O + acceptor -> 1-(1,1'-biphenyl-4-yl)ethanol + reduced acceptor [Szaleniec 2008]; ethylbenzene + H2O + acceptor -> (S)-1-phenylethanol + reduced acceptor (EBDH catalyzes the oxygen-independent, stereospecific hydroxylation of ethylbenzene to (S)-1-phenylethanol) [Szaleniec 2008]

References:
[Kniemeyer 2001] Kniemeyer, O.; Heider, J. Ethylbenzene dehydrogenase, a novel hydrocarbon-oxidising molybdenum/iron-sulfur/heme enzyme (2001), J. Biol. Chem., 276, 21381-21386.
[Johnson 2001] Johnson, H.A.; Pelletier, D.A.; Spormann, A.M. Isolation and characterisation of anaerobic ethylbenzene dehydrogenase, a novel Mo-Fe-S enzyme (2001), J. Bacteriol., 183, 4536-4542.
[Szaleniec 2006] Szaleniec, M.; Witko, M.; Tadeusiewicz, R.; Goclon, J. Application of artificial neural networks and DFT-based parameters for prediction of reaction kinetics of ethylbenzene dehydrogenase (2006), J. Comput. Aided Mol. Des., 20, 145-157.
[Szaleniec 2007] Szaleniec, M.; Hagel, C.; Menke, M.; Nowak, P.; Witko, M.; Heider, J. Kinetics and mechanism of oxygen-independent hydrocarbon hydroxylation by ethylbenzene dehydrogenase (2007), Biochemistry, 46, 7637-7646.
[Szaleniec 2008] Szaleniec, M.; Witko, M.; Heider, J. Quantum chemical modelling of the C-H cleavage mechanism in oxidation of ethylbenzene and its derivates by ethylbenzene dehydrogenase (2008), J. Mol. Catal. A, 286, 128-136.
[Szaleniec 2010] Szaleniec, M.; Borowski, T.; Schuehle, K.; Witko, M.; Heider, J. Ab initio modeling of ethylbenzene dehydrogenase reaction mechanism (2010), J. Am. Chem. Soc., 132, 6014-6024.
[Knack 2013] Knack, D.H.; Marshall, J.L.; Harlow, G.P.; Dudzik, A.; Szaleniec, M.; Liu, S.Y.; Heider, J. BN/CC isosteric compounds as enzyme inhibitors: N- and B-ethyl-1,2-azaborine inhibit ethylbenzene hydroxylation as nonconvertible substrate analogues (2013), Angew. Chem. Int. Ed. Engl., 52, 2599-2601.
[Szaleniec 2012] Szaleniec, M.; Salwinski, A.; Borowski, T.; Heider, J.; Witko, M. Quantum chemical modeling studies of ethylbenzene dehydrogenase activity (2012), Int. J. Quantum Chem., 112, 1990-1999.
[Muhr 2015] Muhr, E.; Schuehle, K.; Clermont, L.; Suenwoldt, K.; Kleinsorge, D.; Seyhan, D.; Kahnt, J.; Schall, I.; Cordero, P.R.; Schmitt, G.; Heider, J. Enzymes of anaerobic ethylbenzene and p-ethylphenol catabolism in Aromatoleum aromaticum differentiation and differential induction (2015), Arch. Microbiol., 197, 1051-1062 .
[Dorer 2014] Dorer, C.; Vogt, C.; Kleinsteuber, S.; Stams, A.J.; Richnow, H.H. Compound-specific isotope analysis as a tool to characterize biodegradation of ethylbenzene (2014), Environ. Sci. Technol., 48, 9122-9132 .
[Tataruch 2014] Tataruch, M.; Heider, J.; Bryjak, J.; Nowak, P.; Knack, D.; Czerniak, A.; Liesiene, J.; Szaleniec, M. Suitability of the hydrocarbon-hydroxylating molybdenum-enzyme ethylbenzene dehydrogenase for industrial chiral alcohol production (2014), J. Biotechnol., 192, 400-409 .
[Szaleniec 2014] Szaleniec, M.; Dudzik, A.; Kozik, B.; Borowski, T.; Heider, J.; Witko, M. Mechanistic basis for the enantioselectivity of the anaerobic hydroxylation of alkylaromatic compounds by ethylbenzene dehydrogenase (2014), J. Inorg. Biochem., 139, 9-20 .
[Heider 2016] Heider, J.; Szaleniec, M.; Suenwoldt, K.; Boll, M. Ethylbenzene dehydrogenase and related molybdenum enzymes involved in oxygen-independent alkyl chain hydroxylation (2016), J. Mol. Microbiol. Biotechnol., 26, 45-62 .
[Jimenez-Halla 2018] Jimenez-Halla, J.; Nazemi, A.; Cundari, T. DFT study of substituent effects in the hydroxylation of methane and toluene mediated by an ethylbenzene dehydrogenase active site model (2018), J. Organomet. Chem., 864, 44-49 .
[Kalimuthu 2015] Kalimuthu, P.; Heider, J.; Knack, D.; Bernhardt, P.V. Electrocatalytic hydrocarbon hydroxylation by ethylbenzene dehydrogenase from Aromatoleum aromaticum (2015), J. Phys. Chem. B, 119, 3456-3463 .